Ligand: RTN4RL2
Organism: Homo sapiens
Protein name: Reticulon-4 receptor-like 2

Receptors in cell-cell communication lists:
- ADGRB1 (Adhesion G protein-coupled receptor B1): listed by ConnectomeDB2025, ICELLNET v2; Adhesion GPCR; PMID 30477585, 34758294
- ADGRB3 (Adhesion G protein-coupled receptor B3): listed by ConnectomeDB2025; inferred from the human pair; PMID 34758294